FADS2: innate immunity interactions
Curated in InnateDB. Organism: Homo sapiens.

- FADS2 physically associates with CLN3 (physical association). coimmunoprecipitation, epithelial cell, neuroblastoma cell line, PMID 23464991